MNXR134222: Methylamine:(acceptor) oxidoreductase (deaminating)

Reaction: formaldehyde + NH4(+) = methylamine + H2O
Not balanced or not checked.
EC numbers: 1.4.99.3 (Transferred entry: 1.4.9.1)

The same reaction in each source database:
- ModelSEED rxn00431 (Methylamine:(acceptor) oxidoreductase (deaminating)): H2O + Methanamine = NH3 + Formaldehyde + 2 H+
